MNXR160630: reaction in the MetaNetX namespace

Reaction: Rhamnose-benzoic acid (MNXM1094091) + dTDP (MNXM152) = dTDP-beta-L-rhamnose (MNXM1106112) + 4-hydroxybenzoate (MNXM164)
Not balanced or not checked.

The same reaction in each source database:
- BiGG PHBADA: DTDP C10H13N2O11P2 + Rhamnose-benzoic acid = 4-Hydroxybenzoate + DTDP-L-rhamnose
